Relations of Homo sapiens 3-methyl-2-oxovalerate in Recon X, through Pathway Commons
These relations were computed from reaction records, so a cited paper may support only one of the underlying steps.

3-methyl-2-oxovalerate is produced from 2-oxoglutarate(2-) [PMID 6933702, 9165094, 11264579, 12269802, 16141215]; L-isoleucine [PMID 6933702, 9165094].
3-methyl-2-oxovalerate is used to produce 2-methylbutanoyl-CoA(4-) [PMID 1429740, 2914958]; 2-oxoglutarate(2-) [PMID 6933702, 9165094, 11264579, 12269802, 16141215]; L-isoleucine [PMID 6933702, 9165094]; S(8)-(2-methylbutanoyl)dihydrolipoamide [PMID 11839747, 12387880, 15576032].
3-methyl-2-oxovalerate reacts with L-glutamate(1-) [PMID 6933702, 9165094, 11264579, 12269802, 16141215]; coenzyme A(4-) [PMID 1429740, 2188967, 2914958, 7918575, 10745006, 11839747 and 1 more]; lipoamide [PMID 11839747, 12387880, 15576032].